MNXR136673: 2',3'-Cyclic CMP transport in via proton symport

Reaction: PMF (MNXM01) [side 1] + 2',3'-cyclophospho-CMP (MNXM3148) [side 1] = PMF (MNXM01) [side 2] + 2',3'-cyclophospho-CMP (MNXM3148) [side 2]
Mass and charge balanced. Transport between compartments.
Compounds:
- PMF (MNXM01; mnx:PMF), H, charge 1, SMILES [H+]
- 2',3'-cyclophospho-CMP (MNXM3148; chebi:60877), C9H11N3O7P, charge -1, SMILES NC1=NC(=O)N([C@@H]2O[C@H](CO)[C@H]3OP(=O)([O-])O[C@H]32)C=C1

The same reaction in each source database:
- ModelSEED rxn11401 (2',3'-Cyclic CMP transport in via proton symport): H+ [outside] + 2',3'-Cyclic CMP [outside] = H+ [inside] + 2',3'-Cyclic CMP [inside]
